Butanoate metabolism in Gloeocapsopsis dulcis
Subsystem of Moore2023 - Gloeocapsopsis dulcis model  (BioModels MODEL2303050001), a genome-scale metabolic model of Gloeocapsopsis dulcis. It holds 5 reactions.
The model assigns no subsystems; reactions are grouped by the KEGG pathway of their KEGG reaction, so a group may be only a fragment of its pathway.

1. Acetoacetate:CoA ligase (AMP-forming), EC 6.2.1.16
   ATP + CoA + Acetoacetate => PPi + AMP + H+ + Acetoacetyl-CoA  (cytosol)

2. (S)-3-Hydroxybutanoyl-CoA:NAD+ oxidoreductase, EC 1.1.1.211, 1.1.1.35
   NAD + (S)-3-Hydroxybutyryl-CoA <=> NADH + H+ + Acetoacetyl-CoA  (cytosol)

3. Butanoyl-CoA:oxygen 2-oxidoreductase, EC 1.3.99.-, 1.3.8.1, 1.3.3.6, 1.3.99.2, 1.3.99.3
   Crotonyl-CoA + FADH2 => FAD + H+ + Butyryl-CoA  (cytosol)

4. L-glutamate 1-carboxy-lyase (4-aminobutanoate-forming), EC 4.1.1.15
   L-Glutamate + H+ => CO2 + GABA  (cytosol)

5. Succinate-semialdehyde:NAD+ oxidoreductase, EC 1.2.1.24, 1.2.1.16
   H2O + NAD + 4-Oxobutanoate => NADH + Succinate + 2 H+  (cytosol)